MNXR121905: reaction in the MetaNetX namespace

Reaction: a reduced two electron carrier (MNXM36) + 3-dehydroteasterone (MNXM734861) = typhasterol (MNXM479117) + Acceptor (MNXM8975)
Not balanced or not checked.
Compounds:
- a reduced two electron carrier (MNXM36; metacycM:Donor-H2), H4*, charge 0, SMILES [H][*]([H])([H])[H]
- 3-dehydroteasterone (MNXM734861; chebi:20000), C28H46O4, charge 0, SMILES CC(C)[C@H](C)[C@@H](O)[C@H](O)[C@@H](C)[C@H]1CC[C@H]2[C@@H]3CC(=O)[C@H]4CC(=O)CC[C@]4(C)[C@H]3CC[C@]12C
- typhasterol (MNXM479117; chebi:27173), C28H48O4, charge 0, SMILES CC(C)[C@H](C)[C@@H](O)[C@H](O)[C@@H](C)[C@H]1CC[C@H]2[C@@H]3CC(=O)[C@H]4C[C@H](O)CC[C@]4(C)[C@H]3CC[C@]12C
- Acceptor (MNXM8975; keggC:C00028)
EC numbers: 1.1.99.M2

The same reaction in each source database:
- MetaCyc RXN-718: typhasterol + an oxidized electron carrier <= 3-dehydroteasterone + a reduced two electron carrier
- ModelSEED rxn43139: Typhasterol + Acceptor = 3-Dehydroteasterone + Donor-H2
